HCV induces the over-expression of PP2Ac via an ER stress response pathway
HCV Innate Immune Responses. Markus H. Heim. Viruses. 2009 Dec;1(3):1073-1088. PMC3185522, F3

HCV induces the over-expression of PP2Ac via an ER stress response pathway. PP2A inhibits PRMT1, the enzyme responsible for STAT1 methylation. The resulting hypomethylation of STAT1 facilitates the binding of PIAS1, an inhibitor of DNA binding of activated STAT1. Tyrosine phosphorylation is shown by Y, and arginine methylation by R.

Possible Homo sapiens genes, matched automatically to the figure's text: IFNAR2, JAK1, TYK2, STAT1, PRMT1
Possible Mus musculus genes, matched automatically to the figure's text: Ifna, Ifnar2, Jak1, Tyk2, Stat1, Prmt1
